Pathway figure: Rational Design of Antibiotic Treatment Plans: A Treatment Strategy for Managing Evolution and Reversing Resistance
Paper: Rational Design of Antibiotic Treatment Plans: A Treatment Strategy for Managing Evolution and Reversing Resistance. Portia M. Mira, et al. PLoS One. 2015;10(5):e0122283. PMC4422678, F18

Caption: In this figure, cycles are distinguished from paths in that TEM-1 (0000) is the first and last genotype visited, thus creating circular paths. An arrow indicates a substitution included in a mutational pathway which starts and ends at 0000, where the mutational pathway has a non-zero probability for the optimal treatment cycle. The substitutions that are included in optimal two steps cycles are shown in red. Substitutions that are included in optimal four and six step cycles are shown in blue. Four and six step cycles differ only in the number of substitutions and reversions that occur within each cycle. Their probabilities are identical.
